TNFSF15
Type: protein
Organism: Homo sapiens
Identifier: O95150
Protein name: Tumor necrosis factor ligand superfamily member 15

Curated causal relations that act on it:
1. TNFRSF6B (Tumor necrosis factor receptor superfamily member 6B) down-regulates TNFSF15 by binding.
  Evidence (PMID 11911831; Homo sapiens, T-lymphocyte): Tl1a, is a ligand for dr3 and decoy receptor tr6/dcr3. Tr6-fc protein antagonizes nf-kappab activation and apoptosis induced by tl1a